# iron(III)-salmochelin esterase
EC 3.1.1.109
Class: Hydrolases > Acting on ester bonds > Carboxylic-ester hydrolases
Systematic name: iron(III)-salmochelin complex hydrolase
Also called: iroD (gene name); ferric-salmochelin esterase

[Reaction]
(1) iron(III)-[diglucosyl-enterobactin] complex + H2O = iron(III)-[salmochelin S2] complex
(2) iron(III)-[monoglucosyl-enterobactin] complex + H2O = iron(III)-[monoglucosyl-(2,3-dihydroxybenzoylserine)3] complex
(3) iron(III)-[salmochelin S2] complex + H2O = iron(III)-[diglucosyl-(2,3-dihydroxybenzoylserine)2] complex + N-(2,3-dihydroxybenzoyl)-L-serine
(4) iron(III)-[salmochelin S2] complex + H2O = iron(III)-[salmochelin S1] complex + salmochelin SX
(5) iron(III)-[monoglucosyl-(2,3-dihydroxybenzoylserine)3] complex + H2O = iron(III)-[salmochelin S1] complex + N-(2,3-dihydroxybenzoyl)-L-serine
(6) iron(III)-[diglucosyl-(2,3-dihydroxybenzoylserine)2] complex + H2O = iron(III)-[salmochelin SX] complex + salmochelin SX

[Substrates]
iron(III)-[diglucosyl-enterobactin] complex; H2O; iron(III)-[monoglucosyl-enterobactin] complex; iron(III)-[salmochelin S2] complex; iron(III)-[monoglucosyl-(2,3-dihydroxybenzoylserine)3] complex; iron(III)-[diglucosyl-(2,3-dihydroxybenzoylserine)2] complex

[Products]
iron(III)-[salmochelin S2] complex; iron(III)-[monoglucosyl-(2,3-dihydroxybenzoylserine)3] complex; iron(III)-[diglucosyl-(2,3-dihydroxybenzoylserine)2] complex; N-(2,3-dihydroxybenzoyl)-L-serine; iron(III)-[salmochelin S1] complex; salmochelin SX; iron(III)-[salmochelin SX] complex

[Comment]
This bacterial enzyme is present in pathogenic Salmonella species, uropathogenic and avian pathogenic Escherichia coli strains, and certain Klebsiella strains. The enzyme acts on iron(III)-bound enterobactin and C-glucosylated derivatives known as salmochelins. Unlike EC 3.1.1.107, apo-salmochelin esterase (IroE), IroD prefers iron(III)-bound siderophores as substrates, and is assumed to act after the iron-siderophore complexes are imported into the cell. It catalyses several hydrolytic reactions, producing a mixture of iron(III)-[N-(2,3-dihydroxybenzoyl)-L-serine] complex and salmochelin SX.

[Orthologs]
iron(III)-salmochelin esterase (iroD, K23723)

[History]
EC 3.1.1.109 created 2019

[References]
Lin H et al. In vitro characterization of salmochelin and enterobactin trilactone hydrolases IroD, IroE, and Fes. J Am Chem Soc 127:11075-84 (2005) PMID:16076215
